SynGO synapse annotation of Slc1a6
GO-CAM causal activity model. Organism: Rattus norvegicus.
Rationale: The paper uses pre-embedding immuno-EM. Figure 1 demonstrates the specificity of a newly made antibody against human EAAT4 in this paper (anti-D537). In figure 6, pre-embedding electron microscopic immunocytochemistry using peroxidase-based labelling shows specific staining in spines, but no staining in axons or in glial processes. Figure 7: postembedding immunogold EM of EAAT4 demonstrating labelling in membranes of Purkinje cell spines, spine necks, and dendrites. Figure 8 illustrates that in the vast majority of cases the immunolabelling is seen in contact sites with astroglia and not in contact sites with the postsynaptic membrane, or in the parts of the spine membrane that are in contact with presynaptic nerve terminals. Figure 11b - quantification of EAAT4 immunoreactivity along different parts of the Purkinje cell membrane, demonstrating that the majority of particles are found in contact sites to astroglia in dendrite (11b column b) or in spines (11b column f). Experimental description: Animals. Wistar rats from Møllegaard Hansen were kept in the animal facility at the Institute of Basic Medical Sciences. All handling of animals was according to European regulations and was under veterinary supervision. The rats were killed by stunning and decapitation.

Annotated activities:
1. activity of Slc1a6 [electron microscopy, immunodetection assay: PMID 9570792]
   occurs in: postsynaptic membrane (part of parallel fiber to Purkinje cell synapse) [PMID 9570792]

Gene products: Slc1a6